High-Quality Reference Genome Sequence and Genetic Transformation System of Aralia elata
A High-Quality Reference Genome Sequence and Genetic Transformation System of Aralia elata. Wenxuan Liu, et al. Front Plant Sci. 2022;13:822942. PMC8921765, F4

Overview of the saponin biosynthetic pathway in Aralia elata and expression profiles of key enzyme encoding genes. The histogram shows the expression levels of different genes in different tissues. Green indicates the amount of expression in the leaves, red indicates the amount of expression in the stem, and blue indicates the amount of expression in the root. The most genes of enzymes involved in the saponin biosynthesis pathway were highly expressed in roots higher than in leaves and stems.
